EC 3.2.1.110: mucinaminylserine mucinaminidase (BRENDA)
Class: Hydrolases > Glycosylases > Glycosidases, i.e. enzymes that hydrolyse O- and S-glycosyl compounds
deleted, identical to EC 3.2.1.97, glycopeptide alpha-N-acetylgalactosaminidase